(S)-3'-Hydroxy-N-methylcoclaurine (cpd03094) in ModelSEED biochemistry

formula C18H22NO4, charge 1, mass 315.0; SMILES COc1cc2c(cc1O)[C@H](Cc1ccc(O)c(O)c1)[NH+](C)CC2; InChIKey DAUPWJBRVZCBQB-AWEZNQCLSA-O

Synonyms: (1S)-1-(3,4-dihydroxybenzyl)-7-hydroxy-6-methoxy-2-methyl-1,2,3,4-tetrahydroisoquinolinium; (S)-3'-hydroxy-N-methylcoclaurinium; (S)-3'-hydroxy-N-methylcoclaurinium cation; (S)-3-hydroxy-N-methylcoclaurine; 3'-Hydroxy-N-methyl-(S)-coclaurine; 3'-hydroxy-N-methyl-(S)-coclaurine; 4-[(7-hydroxy-6-methoxy-2-methyl-1,2,3,4-tetrahydroisoquinol-1-yl)methyl]benzene-1,2-diol

KEGG C05202; MetaCyc 3-HYDROXY-N-METHYL-S-COCLAURINE; ChEBI 58010

Formed in:
- O2 + 2 H+ + (S)-N-Methylcoclaurine => H2O + (S)-3'-Hydroxy-N-methylcoclaurine (rxn03209, EC 1.14.18.1)
- NADPH + O2 + H+ + (S)-N-Methylcoclaurine => H2O + NADP + (S)-3'-Hydroxy-N-methylcoclaurine (rxn03997, EC 1.14.13.71)
- O2 + (S)-N-Methylcoclaurine + AH2 <=> H2O + (S)-3'-Hydroxy-N-methylcoclaurine + A (rxn11615, EC 1.14.18.1)
- S-Adenosyl-L-methionine + (S)-6-O-Methylnorlaudanosoline <=> S-Adenosyl-homocysteine + H+ + (S)-3'-Hydroxy-N-methylcoclaurine (rxn15791, EC 2.1.1.115)
- O2 + (S)-N-Methylcoclaurine + Reduced flavin <=> H2O + H+ + (S)-3'-Hydroxy-N-methylcoclaurine + Flavin (rxn46086, EC 1.14.14.102)
- O2 + (S)-N-Methylcoclaurine + reduced [NADPH--hemoprotein reductase] <=> H2O + H+ + (S)-3'-Hydroxy-N-methylcoclaurine + oxidized [NADPH--hemoprotein reductase] (rxn49083)
Consumed in:
- S-Adenosyl-L-methionine + (S)-3'-Hydroxy-N-methylcoclaurine <=> S-Adenosyl-homocysteine + H+ + (+)-Reticuline (rxn02711, EC 2.1.1.116)